Pathway figure: Glycogen Synthase Kinase-3 (GSK3) in Psychiatric Diseases and Therapeutic Interventions
Paper: Glycogen Synthase Kinase-3 (GSK3) in Psychiatric Diseases and Therapeutic Interventions. Richard S. Jope, et al. Curr Drug Targets. ;7(11):1421-1434. PMC1850891, F2a
Automatic matches of the figure's words to Homo sapiens gene names (unchecked): WNT5A, WNT3, WNT6, AXIN2, CREB3, CREB3L1, WNT2, ATF2, WNT1, GSK3A, WNT2B, GSK3B, WNT9A, CREB3L2, WNT10A, CHKA, CREB3L3, WNT10B, WNT11, CREB1, WNT4, WNT7A, WNT7B, APC, AXIN1, WNT16, AKT2, AKT3, WNT5B, WNT8A, CREM, CREB3L4, AKT1, CREB5, WNT3A, ATF1, WNT9B, WNT8B

Caption: A. GSK3-binding proteins. GSK3-binding proteins regulate the action of GSK3 in the Wnt signaling pathway. Axin acts as a scaffold bringing together the substrate β -catenin with APC, the priming kinase, casein kinase 1 (CK1), and GSK3. In the absence of Wnt, phosphorylation of β -catenin by CK1 and GSK3 targets it for degradation. Wnt activation results in disheveled (dvl) and FRAT binding to GSK3, inhibiting its phosphorylation of β -catenin. This results in the stabilization and accumulation of β -catenin, its translocation to the nucleus, and facilitation of TCF/LEF-mediated transcription.APC, adenomatous polyposis coli gene product; FRAT, frequently rearranged in advanced T-cell lymphoma; LEF, lymphoid-enhancing factor; TCF, T cell factor.B. Subcellular distribution. GSK3 is predominantly a cytosolic protein, where it can be regulated by serine phosphorylation carried out by several kinases, such as Akt. GSK3 reversibly translocates to the nucleus where it’s level is increased in the S-phase of the cell cycle and during some types of apoptosis. Nuclear accumulation of GSK3 facilitates its actions on nuclear substrates, such as the transcription factor cyclic AMP response element-binding protein (CREB), which is inhibited following phosphorylation by GSK3. Mitochondria also contain GSK3. Although no studies have reported alterations of mitochondrial GSK3 levels, its activity can be regulated by serine phosphorylation. For example, activation of cytosolic Akt can lead to its import into mitochondria where it can serine-phosphorylate mitochondrial GSK3 to inhibit its activity.C. Priming phosphorylation of GSK3 substrates. Many substrates of GSK3 must be "primed", which means they are pre-phosphorylated at a serine/threonine four residues removed from the serine/threonine that is phosphorylated by GSK3. Thus, the consensus site for phosphorylation of primed substrates by GSK3 is S/T-X-X-X-S/T(p). This provides an important regulatory mechanism controlling the action of GSK3 because signaling pathways phosphorylating its substrates must be active before GSK3 can have any effect on such substrates. The preference of GSK3 for phosphorylating substrates that have been prephosphorylated (or "primed") 4 amino acids C-terminal to the target Ser/Thr is due to the presence of a phosphate binding pocket in GSK3. The phosphate of the primed substrate sits in this pocket and positions the phosphate acceptor site to enable efficient phosphorylation by GSK3.
